ZDB-PUB-200216-3 larp6a,b oocyte chorion
Organism: Danio rerio
Type: Gene Ontology causal activity model
Gene products: larp6a, larp6b

Steps, upstream to downstream:
1. activity of larp6a
   is causally upstream of or within step 3 (vitelline membrane formation) [PMID 32054660]
2. activity of larp6b
   is causally upstream of or within step 3 (vitelline membrane formation) [PMID 32054660]
3. vitelline membrane formation
   occurs in: oocyte